macrophomene biosynthetic gene cluster (FunBGCs FBGC00487)

Organism: Macrophomina phaseolina MS6
Core enzymes: chimeric TS

Genes, in cluster order
- MpMS (MPH_02178; EKG20455.1): terpene synthase MpMS

References: PMID 35650436, doi:10.1038/s41586-022-04773-3